chlornaltrexamine
Homo sapiens, Comparative Toxicogenomics Database, MeSH C017120

Interactions in context:
- [chlornaltrexamine binds to and results in decreased activity of OPRM1 protein] which affects the localization of Guanosine 5'-O-(3-Thiotriphosphate) (PMID 11413242)
- [chlornaltrexamine binds to and results in decreased activity of OPRM1 protein] which results in increased expression of Cyclic AMP (PMID 11413242)
